Regulated entity: GDA
Type: protein
Organism: Homo sapiens
Identifier: Q9Y2T3
Protein name: Guanine deaminase

Curated causal relations that act on it:
CREB1 (Cyclic AMP-responsive element-binding protein 1) increases the expression of GDA by transcriptional regulation.
  Evidence (PMID 21715638; neuron, brain): In addition, exposure of the neurons to BDNF increased CREB binding to the cypin promoter and, in line with these data, expression of a dominant negative form of CREB blocked BDNF-promoted increases in cypin protein levels and proximal dendrite branches.